MNXR149540: R06358

Reaction: levopimaradienal (MNXM734866) = levopimaric acid (MNXM741029)
Not balanced or not checked.
Compounds:
- levopimaradienal (MNXM734866; chebi:52483), C20H30O, charge 0, SMILES CC(C)C1=CC[C@H]2C(=C1)CC[C@@H]1[C@]2(C)CCC[C@@]1(C)C=O
- levopimaric acid (MNXM741029; metacycM:CPD-8708), C20H29O2, charge -1, SMILES CC(C)C1=CC[C@H]2C(=C1)CCC1[C@](C)(C(=O)[O-])CCC[C@@]12C

The same reaction in each source database:
- ModelSEED rxn04231 (R06358): Levopimarinal = L-Pimaric acid
